Copper Sulfate
Acanthopagrus schlegelii, Comparative Toxicogenomics Database, MeSH D019327

Copper Sulfate results in increased expression of mRNA:
- HSP70 (PMID 16780970)
